Anthocyanin biosynthesis
KEGG reference pathway map00942
Class: Metabolism > Biosynthesis of other secondary metabolites

Anthocyanidins (aglycones) and anthocyanins (glycosides) are common plant pigments and belong to a structural subclass of flavonoids characterized by a 2-phenylbenzopyrylium unit. They are derived along the flavonoid modification pathways and further separated into three types, pelargonidin, cyanidin, and delphinidin, due to the different number of hydroxyl groups in the phenyl group.

## Reactions
Pelargonidin => Pelargonidin 3-O-glucoside. Reaction R06534: Pelargonidin + UDP-glucose <=> Pelargonidin 3-O-glucoside + UDP [EC 2.4.1.115]. Catalysed by anthocyanidin 3-O-glucosyltransferase (BZ1, K12930).
Pelargonidin 3-O-glucoside => Pelargonidin 3-O-(6-O-malonyl-beta-D-glucoside). Reaction R06801: Pelargonidin 3-O-glucoside + Malonyl-CoA <=> Pelargonidin 3-O-(6-O-malonyl-beta-D-glucoside) + CoA [EC 2.3.1.171]. Catalysed by anthocyanin 3-O-glucoside-6''-O-malonyltransferase (3MaT1, K12931).
Pelargonidin 3-O-(6-O-malonyl-beta-D-glucoside) => Pelargonidin 3-O-3'',6''-O-dimalonylglucoside. Reaction R07884: Pelargonidin 3-O-(6-O-malonyl-beta-D-glucoside) + Malonyl-CoA <=> Pelargonidin 3-O-3'',6''-O-dimalonylglucoside + CoA [EC 2.3.1.-]. Catalysed by anthocyanidin 3-O-glucoside-3'',6''-O-dimalonyltransferase (3MaT2, K12932).
Pelargonidin 3-O-glucoside => Pelargonidin 3-O-rutinoside. Reaction R06802: Pelargonidin 3-O-glucoside + UDP-L-rhamnose <=> Pelargonidin 3-O-rutinoside + UDP [EC 2.4.1.-].
Pelargonidin 3-O-rutinoside => Pelargonidin 3-O-rutinoside 5-O-beta-D-glucoside. Reaction R06803: Pelargonidin 3-O-rutinoside + UDP-glucose <=> Pelargonidin 3-O-rutinoside 5-O-beta-D-glucoside + UDP [EC 2.4.1.116]. Catalysed by cyanidin 3-O-rutinoside 5-O-glucosyltransferase (K23261).
Pelargonidin 3-O-glucoside => Pelargonidin 3-O-(6-caffeoyl-beta-D-glucoside). Reaction R07873: Pelargonidin 3-O-glucoside + Caffeoyl-CoA <=> Pelargonidin 3-O-(6-caffeoyl-beta-D-glucoside) + CoA [EC 2.3.1.215]. Catalysed by anthocyanidin 3-O-glucoside 6''-O-acyltransferase (K21383).
Pelargonidin 3-O-(6-caffeoyl-beta-D-glucoside) => Pelargonidin 3-O-(6-caffeoyl-beta-D-glucoside) 5-O-beta-D-glucoside. Reaction R07875: Pelargonidin 3-O-(6-caffeoyl-beta-D-glucoside) + UDP-glucose <=> Pelargonidin 3-O-(6-caffeoyl-beta-D-glucoside) 5-O-beta-D-glucoside + UDP [EC 2.4.1.-].
Pelargonidin 3-O-(6-caffeoyl-beta-D-glucoside) 5-O-beta-D-glucoside => 4'''-Demalonylsalvianin. Reaction R06799: Pelargonidin 3-O-(6-caffeoyl-beta-D-glucoside) 5-O-beta-D-glucoside + Malonyl-CoA <=> 4'''-Demalonylsalvianin + CoA [EC 2.3.1.172]. Catalysed by anthocyanin 5-O-glucoside-6'''-O-malonyltransferase (5MaT1, K12934).
4'''-Demalonylsalvianin => Salvianin. Reaction R06800: 4'''-Demalonylsalvianin + Malonyl-CoA <=> Salvianin + CoA [EC 2.3.1.214]. Catalysed by anthocyanin 5-O-glucoside-4'''-O-malonyltransferase (5MaT2, K12935).
Pelargonidin 3-O-glucoside => Pelargonin. Reaction R07874: Pelargonidin 3-O-glucoside + UDP-glucose <=> Pelargonin + UDP [EC 2.4.1.298]. Catalysed by anthocyanidin 3-O-glucoside 5-O-glucosyltransferase (UGT75C1, K12338). Genes: Arabidopsis AT4G14090.
Pelargonin => Pelargonidin 3-O-(6-caffeoyl-beta-D-glucoside) 5-O-beta-D-glucoside. Reaction R07876: Pelargonin + Caffeoyl-CoA <=> Pelargonidin 3-O-(6-caffeoyl-beta-D-glucoside) 5-O-beta-D-glucoside + CoA [EC 2.3.1.215]. Catalysed by anthocyanidin 3-O-glucoside 6''-O-acyltransferase (K21383).
Pelargonin => Pelargonidin 3-O-beta-D-glucoside 5-O-(6-coumaroyl-beta-D-glucoside). Reaction R07880: Pelargonin + p-Coumaroyl-CoA <=> Pelargonidin 3-O-beta-D-glucoside 5-O-(6-coumaroyl-beta-D-glucoside) + CoA [EC 2.3.1.153]. Catalysed by anthocyanin 5-aromatic acyltransferase (K12936).
Pelargonin => Pelargonidin 3-glucoside 5-caffeoylglucoside. Reaction R07930: Pelargonin + Caffeoyl-CoA <=> Pelargonidin 3-glucoside 5-caffeoylglucoside + CoA [EC 2.3.1.153]. Catalysed by anthocyanin 5-aromatic acyltransferase (K12936).
Pelargonidin 3-O-glucoside => Pelargonidin 3-O-sophoroside. Reaction R07877: Pelargonidin 3-O-glucoside + UDP-glucose <=> Pelargonidin 3-O-sophoroside + UDP [EC 2.4.1.297]. Catalysed by anthocyanidin 3-O-glucoside 2''-O-glucosyltransferase (K12933).
Pelargonidin 3-O-glucoside => Pelargonidin 3-(6-p-coumaroyl)glucoside. Reaction R07927: Pelargonidin 3-O-glucoside + p-Coumaroyl-CoA <=> Pelargonidin 3-(6-p-coumaroyl)glucoside + CoA [EC 2.3.1.215]. Catalysed by anthocyanidin 3-O-glucoside 6''-O-acyltransferase (K21383).
Pelargonidin 3-O-glucoside => Pelargonidin 3-O-beta-D-sambubioside. Reaction R10290: Pelargonidin 3-O-glucoside + UDP-D-xylose <=> Pelargonidin 3-O-beta-D-sambubioside + UDP [EC 2.4.2.51]. Catalysed by anthocyanidin 3-O-glucoside 2'''-O-xylosyltransferase (UGT79B1, K17193). Genes: Arabidopsis UF3GT.
Pelargonidin 3-O-beta-D-sambubioside => Pelargonidin 5-O-beta-D-glucoside 3-O-beta-D-sambubioside. Reaction R10293: Pelargonidin 3-O-beta-D-sambubioside + UDP-glucose <=> Pelargonidin 5-O-beta-D-glucoside 3-O-beta-D-sambubioside + UDP [EC 2.4.1.295]. Enzyme: anthocyanin 3-O-sambubioside 5-O-glucosyltransferase.
Pelargonidin 3-O-glucoside => Pelargonidin 3,7-di-O-beta-D-glucoside. Reaction R10296: 1-O-Vanilloyl-beta-D-glucose + Pelargonidin 3-O-glucoside <=> Vanillate + Pelargonidin 3,7-di-O-beta-D-glucoside [EC 2.4.1.300]. Catalysed by cyanidin 3-O-glucoside 7-O-glucosyltransferase (acyl-glucose) (AA7GT, K17192).
Pelargonidin 3-O-glucoside => Pelargonin. Reaction R10298: Pelargonidin 3-O-glucoside + 1-O-Sinapoyl-beta-D-glucose <=> Pelargonin + Sinapate [EC 2.4.1.299]. Catalysed by cyanidin 3-O-glucoside 5-O-glucosyltransferase (acyl-glucose) (AA5GT, K17194).
Cyanidin => Cyanidin 3-O-glucoside. Reaction R06535: Cyanidin + UDP-glucose <=> Cyanidin 3-O-glucoside + UDP [EC 2.4.1.115]. Catalysed by anthocyanidin 3-O-glucosyltransferase (BZ1, K12930).
Cyanidin 3-O-glucoside => Cyanidin 3-O-(6-O-p-coumaroyl)glucoside. Reaction R06544: Cyanidin 3-O-glucoside + p-Coumaroyl-CoA <=> Cyanidin 3-O-(6-O-p-coumaroyl)glucoside + CoA [EC 2.3.1.215]. Catalysed by anthocyanidin 3-O-glucoside 6''-O-acyltransferase (K21383).
Cyanidin 3-O-(6-O-p-coumaroyl)glucoside => Cyanidin 3-O-(6-O-p-coumaroyl)glucoside-5-O-glucoside. Reaction R06547: Cyanidin 3-O-(6-O-p-coumaroyl)glucoside + UDP-glucose <=> Cyanidin 3-O-(6-O-p-coumaroyl)glucoside-5-O-glucoside + UDP [EC 2.4.1.298]. Catalysed by anthocyanidin 3-O-glucoside 5-O-glucosyltransferase (UGT75C1, K12338). Genes: Arabidopsis AT4G14090.
Cyanidin 3-O-(6-O-p-coumaroyl)glucoside-5-O-glucoside => Malonylshisonin. Reaction R07910: Cyanidin 3-O-(6-O-p-coumaroyl)glucoside-5-O-glucoside + Malonyl-CoA <=> Malonylshisonin + CoA [EC 2.3.1.172]. Catalysed by anthocyanin 5-O-glucoside-6'''-O-malonyltransferase (5MaT1, K12934).
Cyanidin 3-O-glucoside => Cyanidin 3,5-O-diglucoside. Reaction R06546: Cyanidin 3-O-glucoside + UDP-glucose <=> Cyanidin 3,5-O-diglucoside + UDP [EC 2.4.1.298]. Catalysed by anthocyanidin 3-O-glucoside 5-O-glucosyltransferase (UGT75C1, K12338). Genes: Arabidopsis AT4G14090.
Cyanidin 3,5-O-diglucoside => Cyanidin 3-O-(6-O-p-coumaroyl)glucoside-5-O-glucoside. Reaction R06545: Cyanidin 3,5-O-diglucoside + p-Coumaroyl-CoA <=> Cyanidin 3-O-(6-O-p-coumaroyl)glucoside-5-O-glucoside + CoA [EC 2.3.1.215]. Catalysed by anthocyanidin 3-O-glucoside 6''-O-acyltransferase (K21383).
Cyanidin 3,5-O-diglucoside => Cyanidin 3-O-beta-D-glucoside 5-O-(6-coumaroyl-beta-D-glucoside). Reaction R07882: Cyanidin 3,5-O-diglucoside + p-Coumaroyl-CoA <=> Cyanidin 3-O-beta-D-glucoside 5-O-(6-coumaroyl-beta-D-glucoside) + CoA [EC 2.3.1.153]. Catalysed by anthocyanin 5-aromatic acyltransferase (K12936).
Cyanidin 3,5-O-diglucoside => Cyanidin 3-glucoside 5-caffeoylglucoside. Reaction R07931: Cyanidin 3,5-O-diglucoside + Caffeoyl-CoA <=> Cyanidin 3-glucoside 5-caffeoylglucoside + CoA [EC 2.3.1.153]. Catalysed by anthocyanin 5-aromatic acyltransferase (K12936).
Reaction R06548: Cyanidin 3-O-glucoside <=> Peonidin 3-O-glucoside.
Cyanidin 3-O-glucoside => Cyanidin 3-O-(6-O-malonyl-beta-D-glucoside). Reaction R06817: Cyanidin 3-O-glucoside + Malonyl-CoA <=> Cyanidin 3-O-(6-O-malonyl-beta-D-glucoside) + CoA [EC 2.3.1.171]. Catalysed by anthocyanin 3-O-glucoside-6''-O-malonyltransferase (3MaT1, K12931).
Cyanidin 3-O-(6-O-malonyl-beta-D-glucoside) => Cyanidin 3-O-3'',6''-O-dimalonylglucoside. Reaction R07885: Cyanidin 3-O-(6-O-malonyl-beta-D-glucoside) + Malonyl-CoA <=> Cyanidin 3-O-3'',6''-O-dimalonylglucoside + CoA [EC 2.3.1.-]. Catalysed by anthocyanidin 3-O-glucoside-3'',6''-O-dimalonyltransferase (3MaT2, K12932).
Cyanidin 3-O-(6-O-malonyl-beta-D-glucoside) => Cyanidin-3-O-(6''-O-malonyl-2''-O-glucuronyl)glucoside. Reaction R07932: Cyanidin 3-O-(6-O-malonyl-beta-D-glucoside) + UDP-glucuronate <=> Cyanidin-3-O-(6''-O-malonyl-2''-O-glucuronyl)glucoside + UDP [EC 2.4.1.254]. Catalysed by cyanidin-3-O-glucoside 2''-O-glucuronosyltransferase (UGAT, K12937).
Cyanidin 3-O-glucoside => Cyanidin 3-O-rutinoside. Reaction R06818: Cyanidin 3-O-glucoside + UDP-L-rhamnose <=> Cyanidin 3-O-rutinoside + UDP [EC 2.4.1.-].
Cyanidin 3-O-rutinoside => Cyanidin 3-O-rutinoside 5-O-beta-D-glucoside. Reaction R06819: Cyanidin 3-O-rutinoside + UDP-glucose <=> Cyanidin 3-O-rutinoside 5-O-beta-D-glucoside + UDP [EC 2.4.1.116]. Catalysed by cyanidin 3-O-rutinoside 5-O-glucosyltransferase (K23261).
Reaction R07900: Cyanidin 3-O-rutinoside <=> Cyanidin-3-(p-coumaroyl)-rutinoside-5-glucoside.
Reaction R07901: Cyanidin-3-(p-coumaroyl)-rutinoside-5-glucoside <=> Peonidin-3-(p-coumaroyl)-rutinoside-5-glucoside [EC 2.1.1.-].
Cyanidin 3-O-glucoside => Cyanidin 3-O-sophoroside. Reaction R07878: Cyanidin 3-O-glucoside + UDP-glucose <=> Cyanidin 3-O-sophoroside + UDP [EC 2.4.1.297]. Catalysed by anthocyanidin 3-O-glucoside 2''-O-glucosyltransferase (K12933).
Cyanidin 3-O-glucoside => Cyanidin 3-(6-p-caffeoyl)glucoside. Reaction R07928: Cyanidin 3-O-glucoside + Caffeoyl-CoA <=> Cyanidin 3-(6-p-caffeoyl)glucoside + CoA [EC 2.3.1.215]. Catalysed by anthocyanidin 3-O-glucoside 6''-O-acyltransferase (K21383).
Cyanidin 3-O-glucoside => Cyanidin 3-O-(2-O-beta-D-glucuronosyl)-beta-D-glucoside. Reaction R09635: UDP-glucuronate + Cyanidin 3-O-glucoside <=> UDP + Cyanidin 3-O-(2-O-beta-D-glucuronosyl)-beta-D-glucoside [EC 2.4.1.254]. Catalysed by cyanidin-3-O-glucoside 2''-O-glucuronosyltransferase (UGAT, K12937).
Cyanidin 3-O-glucoside => Cyanidin 3,7-di-O-beta-D-glucoside. Reaction R10259: 1-O-Vanilloyl-beta-D-glucose + Cyanidin 3-O-glucoside <=> Vanillate + Cyanidin 3,7-di-O-beta-D-glucoside [EC 2.4.1.300]. Catalysed by cyanidin 3-O-glucoside 7-O-glucosyltransferase (acyl-glucose) (AA7GT, K17192).
Cyanidin 3-O-glucoside => Cyanidin 3,5-O-diglucoside. Reaction R10261: 1-O-Sinapoyl-beta-D-glucose + Cyanidin 3-O-glucoside <=> Sinapate + Cyanidin 3,5-O-diglucoside [EC 2.4.1.299]. Catalysed by cyanidin 3-O-glucoside 5-O-glucosyltransferase (acyl-glucose) (AA5GT, K17194).
Cyanidin 3-O-glucoside => Cyanidin 3-O-beta-D-sambubioside. Reaction R10291: Cyanidin 3-O-glucoside + UDP-D-xylose <=> Cyanidin 3-O-beta-D-sambubioside + UDP [EC 2.4.2.51]. Catalysed by anthocyanidin 3-O-glucoside 2'''-O-xylosyltransferase (UGT79B1, K17193). Genes: Arabidopsis UF3GT.
Cyanidin 3-O-beta-D-sambubioside => Cyanidin 5-O-beta-D-glucoside 3-O-beta-D-sambubioside. Reaction R10294: Cyanidin 3-O-beta-D-sambubioside + UDP-glucose <=> Cyanidin 5-O-beta-D-glucoside 3-O-beta-D-sambubioside + UDP [EC 2.4.1.295]. Enzyme: anthocyanin 3-O-sambubioside 5-O-glucosyltransferase.
Delphinidin => Delphinidin 3-O-glucoside. Reaction R06536: Delphinidin + UDP-glucose <=> Delphinidin 3-O-glucoside + UDP [EC 2.4.1.115]. Catalysed by anthocyanidin 3-O-glucosyltransferase (BZ1, K12930).
Reaction R06549: Delphinidin 3-O-glucoside <=> Petunidin 3-O-glucoside.
Reaction R06550: Delphinidin 3-O-glucoside <=> Malvidin 3-O-glucoside.
Delphinidin 3-O-glucoside => Delphinidin 3-O-sophoroside. Reaction R07879: Delphinidin 3-O-glucoside + UDP-glucose <=> Delphinidin 3-O-sophoroside + UDP [EC 2.4.1.297]. Catalysed by anthocyanidin 3-O-glucoside 2''-O-glucosyltransferase (K12933).
Delphinidin 3-O-glucoside => Delphinidin 3-O-rutinoside. Reaction R07903: Delphinidin 3-O-glucoside + UDP-L-rhamnose <=> Delphinidin 3-O-rutinoside + UDP [EC 2.4.1.-].
Reaction R07904: Delphinidin 3-O-rutinoside <=> Delphinidin-3-(p-coumaroyl)-rutinoside-5-glucoside.
Reaction R07905: Delphinidin-3-(p-coumaroyl)-rutinoside-5-glucoside <=> Petunidin-3-(p-coumaroyl)-rutinoside-5-glucoside [EC 2.1.1.-].
Reaction R07906: Petunidin-3-(p-coumaroyl)-rutinoside-5-glucoside <=> Malvidin-3-(p-coumaroyl)-rutinoside-5-glucoside [EC 2.1.1.-].
Reaction R07907: Delphinidin-3-(p-coumaroyl)-rutinoside-5-glucoside <=> Malvidin-3-(p-coumaroyl)-rutinoside-5-glucoside [EC 2.1.1.-].
Delphinidin 3-O-glucoside => Delphinidin 3,5-diglucoside. Reaction R07911: Delphinidin 3-O-glucoside + UDP-glucose <=> Delphinidin 3,5-diglucoside + UDP [EC 2.4.1.298]. Catalysed by anthocyanidin 3-O-glucoside 5-O-glucosyltransferase (UGT75C1, K12338). Genes: Arabidopsis AT4G14090.
Delphinidin 3,5-diglucoside => Delphinidin 3-O-beta-D-glucoside 5-O-(6-coumaroyl-beta-D-glucoside). Reaction R07883: Delphinidin 3,5-diglucoside + p-Coumaroyl-CoA <=> Delphinidin 3-O-beta-D-glucoside 5-O-(6-coumaroyl-beta-D-glucoside) + CoA [EC 2.3.1.153]. Catalysed by anthocyanin 5-aromatic acyltransferase (K12936).
Delphinidin 3,5-diglucoside => Delphinidin 3,5,3'-triglucoside. Reaction R07912: Delphinidin 3,5-diglucoside + UDP-glucose <=> Delphinidin 3,5,3'-triglucoside + UDP [EC 2.4.1.238]. Catalysed by anthocyanin 3'-O-beta-glucosyltransferase (K12939).
Reaction R07925: Delphinidin 3,5,3'-triglucoside <=> Gentiodelphin.
Delphinidin 3,5-diglucoside => Delphinidin 3-glucoside 5-caffoyl-glucoside. Reaction R07944: Delphinidin 3,5-diglucoside + Caffeoyl-CoA <=> Delphinidin 3-glucoside 5-caffoyl-glucoside + CoA [EC 2.3.1.153]. Catalysed by anthocyanin 5-aromatic acyltransferase (K12936).
Delphinidin 3-glucoside 5-caffoyl-glucoside => Albireodelphin. Reaction R07923: Delphinidin 3-glucoside 5-caffoyl-glucoside + UDP-glucose <=> Albireodelphin + UDP [EC 2.4.1.238]. Catalysed by anthocyanin 3'-O-beta-glucosyltransferase (K12939).
Reaction R07924: Albireodelphin <=> Gentiodelphin [EC 2.3.1.-].
Delphinidin 3-O-glucoside => Delphinidin 3-O-(6-caffeoyl-beta-D-glucoside). Reaction R07926: Delphinidin 3-O-glucoside + Caffeoyl-CoA <=> Delphinidin 3-O-(6-caffeoyl-beta-D-glucoside) + CoA [EC 2.3.1.215]. Catalysed by anthocyanidin 3-O-glucoside 6''-O-acyltransferase (K21383).
Delphinidin 3-O-glucoside => Delphinidin 3-(6-p-coumaroyl)glucoside. Reaction R07929: Delphinidin 3-O-glucoside + p-Coumaroyl-CoA <=> Delphinidin 3-(6-p-coumaroyl)glucoside + CoA [EC 2.3.1.215]. Catalysed by anthocyanidin 3-O-glucoside 6''-O-acyltransferase (K21383).
Delphinidin 3-O-glucoside => Delphinidin 3-O-(6''-O-malonyl)-beta-D-glucoside. Reaction R07938: Delphinidin 3-O-glucoside + Malonyl-CoA <=> Delphinidin 3-O-(6''-O-malonyl)-beta-D-glucoside + CoA [EC 2.3.1.171]. Catalysed by anthocyanin 3-O-glucoside-6''-O-malonyltransferase (3MaT1, K12931).
Delphinidin 3-O-(6''-O-malonyl)-beta-D-glucoside => Delphinidin 3-O-3'',6''-O-dimalonylglucoside. Reaction R07886: Delphinidin 3-O-(6''-O-malonyl)-beta-D-glucoside + Malonyl-CoA <=> Delphinidin 3-O-3'',6''-O-dimalonylglucoside + CoA [EC 2.3.1.-]. Catalysed by anthocyanidin 3-O-glucoside-3'',6''-O-dimalonyltransferase (3MaT2, K12932).
Delphinidin 3-O-(6''-O-malonyl)-beta-D-glucoside => Delphinidin 3-O-(6''-O-malonyl)-beta-glucoside-3'-O-beta-glucoside. Reaction R07913: Delphinidin 3-O-(6''-O-malonyl)-beta-D-glucoside + UDP-glucose <=> Delphinidin 3-O-(6''-O-malonyl)-beta-glucoside-3'-O-beta-glucoside + UDP [EC 2.4.1.238, 2.4.1.249]. Catalysed by anthocyanin 3'-O-beta-glucosyltransferase (K12939).
Delphinidin 3-O-(6''-O-malonyl)-beta-glucoside-3'-O-beta-glucoside => Ternatin C5. Reaction R07914: Delphinidin 3-O-(6''-O-malonyl)-beta-glucoside-3'-O-beta-glucoside + UDP-glucose <=> Ternatin C5 + UDP [EC 2.4.1.249]. Enzyme: delphinidin 3',5'-O-glucosyltransferase.
Reaction R07915: Ternatin C5 <=> Ternatin A1.
Delphinidin 3-O-glucoside => Delphinidin 3-O-beta-D-sambubioside. Reaction R10292: Delphinidin 3-O-glucoside + UDP-D-xylose <=> Delphinidin 3-O-beta-D-sambubioside + UDP [EC 2.4.2.51]. Catalysed by anthocyanidin 3-O-glucoside 2'''-O-xylosyltransferase (UGT79B1, K17193). Genes: Arabidopsis UF3GT.
Delphinidin 3-O-beta-D-sambubioside => Delphinidin 5-O-beta-D-glucoside 3-O-beta-D-sambubioside. Reaction R10295: Delphinidin 3-O-beta-D-sambubioside + UDP-glucose <=> Delphinidin 5-O-beta-D-glucoside 3-O-beta-D-sambubioside + UDP [EC 2.4.1.295]. Enzyme: anthocyanin 3-O-sambubioside 5-O-glucosyltransferase.
Delphinidin 3-O-glucoside => Delphinidin 3,7-di-O-beta-D-glucoside. Reaction R10297: 1-O-Vanilloyl-beta-D-glucose + Delphinidin 3-O-glucoside <=> Vanillate + Delphinidin 3,7-di-O-beta-D-glucoside [EC 2.4.1.300]. Catalysed by cyanidin 3-O-glucoside 7-O-glucosyltransferase (acyl-glucose) (AA7GT, K17192).
Delphinidin 3-O-glucoside => Delphinidin 3,5-diglucoside. Reaction R10299: Delphinidin 3-O-glucoside + 1-O-Sinapoyl-beta-D-glucose <=> Delphinidin 3,5-diglucoside + Sinapate [EC 2.4.1.299]. Catalysed by cyanidin 3-O-glucoside 5-O-glucosyltransferase (acyl-glucose) (AA5GT, K17194).
Reaction R07908: Cyanidin <=> Cyanidin 5-O-glucoside [EC 2.4.1.-]. Catalysed by anthocyanidin 5,3-O-glucosyltransferase (GT1, K12938).
Reaction R07909: Cyanidin 5-O-glucoside <=> Cyanidin 3,5-O-diglucoside [EC 2.4.1.-]. Catalysed by anthocyanidin 5,3-O-glucosyltransferase (GT1, K12938).

## Related pathways
Flavonoid biosynthesis (map00941)

## Cross-references
GO: 0009718

## References
Unno H et al. Structural and mutational studies of anthocyanin malonyltransferases establish the features of BAHD enzyme catalysis. J Biol Chem 282:15812-22 (2007) doi:10.1074/jbc.M700638200
Kogawa K et al. Biosynthesis of malonylated flavonoid glycosides on the basis of malonyltransferase activity in the petals of Clitoria ternatea. J Plant Physiol 164:886-94 (2007) doi:10.1016/j.jplph.2006.05.006
Tsai CJ et al. Genome-wide analysis of the structural genes regulating defense phenylpropanoid metabolism in Populus. New Phytol 172:47-62 (2006) doi:10.1111/j.1469-8137.2006.01798.x
Ogata J et al. Plant biochemistry: anthocyanin biosynthesis in roses. Nature 435:757-8 (2005) doi:10.1038/nature435757a
Bowles D et al. Glycosyltransferases: managers of small molecules. Curr Opin Plant Biol 8:254-63 (2005) doi:10.1016/j.pbi.2005.03.007
Morita Y et al. Japanese morning glory dusky mutants displaying reddish-brown or purplish-gray flowers are deficient in a novel glycosylation enzyme for anthocyanin biosynthesis, UDP-glucose:anthocyanidin 3-O-glucoside-2''-O-glucosyltransferase, due to 4-bp insertions in the gene. Plant J 42:353-63 (2005) doi:10.1111/j.1365-313X.2005.02383.x
Sawada S et al. UDP-glucuronic acid:anthocyanin glucuronosyltransferase from red daisy (Bellis perennis) flowers. Enzymology and phylogenetics of a novel glucuronosyltransferase involved in flower pigment biosynthesis. J Biol Chem 280:899-906 (2005) doi:10.1074/jbc.M410537200
Suzuki H et al. Identification and characterization of a novel anthocyanin malonyltransferase from scarlet sage (Salvia splendens) flowers: an enzyme that is phylogenetically separated from other anthocyanin acyltransferases. Plant J 38:994-1003 (2004) doi:10.1111/j.1365-313X.2004.02101.x
Suzuki H et al. cDNA cloning and characterization of two Dendranthema x morifolium anthocyanin malonyltransferases with different functional activities. Plant Sci 166:89-96 (2004) doi:10.1016/j.plantsci.2003.08.010
Nakayama T et al. Anthocyanin acyltransferases: specificities, mechanism, phylogenetics, and applications. J Mol Catal B Enzym 23:117-132 (2003) doi:10.1016/S1381-1177(03)00078-X
Fukuchi-Mizutani M et al. Biochemical and molecular characterization of a novel UDP-glucose:anthocyanin 3'-O-glucosyltransferase, a key enzyme for blue anthocyanin biosynthesis, from gentian. Plant Physiol 132:1652-63 (2003) doi:10.1104/pp.102.018242
Springob K et al. Recent advances in the biosynthesis and accumulation of anthocyanins. Nat Prod Rep 20:288-303 (2003) doi:10.1039/b109542k
Suzuki H et al. Malonyl-CoA:anthocyanin 5-O-glucoside-6"'-O-malonyltransferase from scarlet sage (Salvia splendens) flowers. Enzyme purification, gene cloning, expression, and characterization. J Biol Chem 276:49013-9 (2001) doi:10.1074/jbc.M108444200
Burbulis IE and Winkel-Shirley B. Interactions among enzymes of the Arabidopsis flavonoid biosynthetic pathway. Proc Natl Acad Sci U S A 96:12929-34 (1999) doi:10.1073/pnas.96.22.12929
Brugliera F et al. Isolation and characterization of a flavonoid 3'-hydroxylase cDNA clone corresponding to the Ht1 locus of Petunia hybrida. Plant J 19:441-51 (1999) doi:10.1046/j.1365-313X.1999.00539.x
Boss PK et al. Analysis of the Expression of Anthocyanin Pathway Genes in Developing Vitis vinifera L. cv Shiraz Grape Berries and the Implications for Pathway Regulation. Plant Physiol 111:1059-1066 (1996) doi:10.1104/pp.111.4.1059
Holton TA and Cornish EC. Genetics and Biochemistry of Anthocyanin Biosynthesis. Plant Cell 7:1071-1083 (1995) doi:10.1105/tpc.7.7.1071
Kroon J et al. Cloning and structural analysis of the anthocyanin pigmentation locus Rt of Petunia hybrida: characterization of insertion sequences in two mutant alleles. Plant J 5:69-80 (1994) PMID:8130799
PubMed ids linked to this entry: 10504566, 10536025, 11598135, 12226348, 12242398, 12828368, 12857844, 15165190, 15509561, 15842621, 15860422, 15944692, 16887235, 16945088, 17383962, 8130799
